Organism: Homo sapiens
Assembly: Heterodimer

Components:
SNX2 (Sorting nexin-2, UniProt O60749), 1 copy
SNX32 (Sorting nexin-32, UniProt Q86XE0), 1 copy

Evidence: physical interaction evidence used in manual assertion (ECO:0000353); intact:EBI-24281683
References: PMID 37158588, PMID 37089068, PMID 38033809, PMID 37322239

Complex: SNX2-SNX32 sorting nexin complex
Complex Portal accession: CPX-8840
Also called: ESCPE-1 complex; SNX-BAR sorting complex for promoting exit 1

Coat complex which is essential for shaping and maintaining endosomal membranes and regulating intracellular trafficking of cargo proteins by self-assembling into helical arrays on the membrane to stabilize and expand the local membrane curvature underlying endosomal tubule formation. Interacts with the Retromer complex (CPX-7842/CPX-7843), promoting tubulation from phosphatidylinositol 3-phosphate (PI3P)-positive endosomes.which facilitates the specific transport of retromer-associated cargoes. SNX32 may contribute to maintaining neuroglial coordination via its role in Basigin (P35613) trafficking and the associated monocarboxylate transporter activity.

Properties: The heterodimer forms an antiparallel dimer of three-helix bundles with a curvature that would fit a circle with a diameter of approximately 32 nm The C-terminal BAR domain (IPR015404) of both proteins is required for sensing and generating membrane curvature.

Gene Ontology: phosphatidylinositol-3-phosphate binding (GO:0032266); retromer, tubulation complex (GO:0030905); endosome membrane tubulation (GO:0097750); endosome membrane (GO:0010008); retrograde transport, endosome to Golgi (GO:0042147)